Sophorosyloxy-FAs-O-6-Diacet (cpd36454) in ModelSEED biochemistry

Synonyms: a sophorosyloxyfatty acid 6',6''-diacetate

MetaCyc Sophorosyloxy-FAs-O-6-Diacet

Formed in:
- Acetyl-CoA + Sophorosyloxy-FAs-O-6-Acet <=> CoA + Sophorosyloxy-FAs-O-6-Diacet (rxn43071)
Consumed in:
- H2O + Sophorosyloxy-FAs-O-6-Diacet <=> Acetate + H+ + Sophorosyloxy-FAs-O-6-Acet (rxn42416)